EC 1.5.1.3: dihydrofolate reductase (BRENDA) (part 25 of 34)
Reaction: 5,6,7,8-tetrahydrofolate + NADP+ = 7,8-dihydrofolate + NADPH + H+

Variants (continued):
- use of the dihydrofolate reductase-targeted short hairpin RNA vector for immunoglobulin G expression in geneamplified stable CHO cells. Cells increase IgG expression at 1.0 microM methotrexate by more than 100% and improve the genomic stability of IgG expression in methotrexate-free cultures by approximately 30%; Cricetulus griseus [Wu 2008]
- A16V (point mutation of the active site residue leads to a widespread resistance of the parasite to the drugs cycloguanil and pyrimethamine); Plasmodium falciparum [Adane 2009, Adane 2008]
- A16V/N51I/C59R/S108N (point mutations of the active site residues lead to a widespread resistance of the parasite to the drugs cycloguanil and pyrimethamine, binding structure modelling, overview); Plasmodium falciparum [Adane 2008]
- A31K (site-directed mutagenesis); Haloferax volcanii [Blecher 1993]
- A71V (mutation confers resistance to antimalarial DHFR inhibitor drug cycloguanil, mutation is in the DHFR domain, close to the binding sites for DHF); Arabidopsis thaliana [Corral 2018]
- C59R (point mutation of the active site residue leads to a widespread resistance of the parasite to the drugs cycloguanil and pyrimethamine); Plasmodium falciparum [Adane 2009, Adane 2008]
- C59R/S108N (mutant with increased resistance to anitfolate antimalarials, use for screening inhibitors); Plasmodium falciparum [Kamchonwongpaisan 2005]
- C59R/S108N (point mutations of the active site residues lead to a widespread resistance of the parasite to the drugs cycloguanil and pyrimethamine, binding structure modelling, overview); Plasmodium falciparum [Adane 2008]
- C829T (naturally occurring single nucleotide polymorhism , near the miR-24 binding site in the 3' UTR of human dihydrofolate reductase leads to a decrease in microRNA binding, which in turn leads to overexpression of its target and results in resistance to methotrexate); Homo sapiens [Mishra 2007]
- C85A/C152S (kinetic properties similar to wild-type); Escherichia coli [Iwakura 2006]
- C85S/C152E (cysteine-free mutant, analysis of inhibition by p.eroxynitrite. bicarbonate buffer protects mutant from inhibition by peroxynitrite. Decrease in mutant stability upon oxidation); Escherichia coli [Pucciarelli 2005]
- D27S (site-directed mutagenesis, the mutant shows a 3400fold reduced rate for the NADPH-dependent reduction of 7,8-dihydrofolate at pH 7.0 in water compared to wild-type); Escherichia coli [Liu 2014]
- D31A (7% of wild-type activity); Mycobacterium avium [Boeck 2007]
- D31E (18.9% of wild-type activity); Mycobacterium avium [Boeck 2007]
- D31L (0.39% of wild-type activity); Mycobacterium avium [Boeck 2007]
- D31N (15.4% of wild-type activity); Mycobacterium avium [Boeck 2007]
- D31Q (14.7% of wild-type activity); Mycobacterium avium [Boeck 2007]
- DELTAAla145 (the mutant shows increased catalytic efficiency compared to the wild type enzyme); Escherichia coli [Horiuchi 2010]
- DELTAArg52 (the mutant shows reduced catalytic efficiency compared to the wild type enzyme); Escherichia coli [Horiuchi 2010]
- DELTAArg52/DELTAAla145 (the mutant shows reduced catalytic efficiency compared to the wild type enzyme); Escherichia coli [Horiuchi 2010]
- DELTAArg52/DELTAGly121 (the mutant shows reduced catalytic efficiency compared to the wild type enzyme); Escherichia coli [Horiuchi 2010]
- DELTAArg52/DELTAGly67 (the mutant shows reduced catalytic efficiency compared to the wild type enzyme); Escherichia coli [Horiuchi 2010]
- DELTAGly121 (the mutant shows reduced catalytic efficiency compared to the wild type enzyme); Escherichia coli [Horiuchi 2010]
- DELTAGly121/DELTAAla145 (the mutant shows reduced catalytic efficiency compared to the wild type enzyme); Escherichia coli [Horiuchi 2010]
- DELTAGly67 (the mutant shows reduced catalytic efficiency compared to the wild type enzyme); Escherichia coli [Horiuchi 2010]
- DELTAGly67/DELTAAla145 (the mutant shows reduced catalytic efficiency compared to the wild type enzyme); Escherichia coli [Horiuchi 2010]
- DELTAGly67/DELTAGly121 (the mutant shows reduced catalytic efficiency compared to the wild type enzyme); Escherichia coli [Horiuchi 2010]
- expression of mutant AMRU1, i.e. 57L/58R/61M/1117T, in Plasmodium falciparum provides significant protection against pyrimethamine, cycloguanil, and clociguanil. It confers greater resistance to cycloguanil, clociguanil, and WR99210 than the homologous Plasmodium falciparum mutant; Plasmodium vivax [ONeil 2007]
- F31A/F34V/Q35H (methotrexate-resistant mutant, more than 4000fold decrease in ratio kcat/KM); Homo sapiens [Volpato 2007]
- F31G/Q35N (methotrexate-resistant mutant, more than 50fold decrease in ratio kcat/KM); Homo sapiens [Volpato 2007]
- F31P (methotrexate-resistant mutant, more than 30fold decrease in ratio kcat/KM); Homo sapiens [Volpato 2007]
- F31P/Q35E (methotrexate-resistant mutant, more than 200fold decrease in ratio kcat/KM); Homo sapiens [Volpato 2007]
- F31P/Q35H (methotrexate-resistant mutant, more than 150fold decrease in ratio kcat/KM); Homo sapiens [Volpato 2007]
- F31R/F34A/Q35N (methotrexate-resistant mutant, more than 5000fold decrease in ratio kcat/KM); Homo sapiens [Volpato 2007]
- F31R/F34T/Q35R (methotrexate-resistant mutant, more than 7000fold decrease in ratio kcat/KM); Homo sapiens [Volpato 2007]
- F31R/F34T/Q35S (methotrexate-resistant mutant, more than 2000fold decrease in ratio kcat/KM); Homo sapiens [Volpato 2007]
- F31R/Q35E (methotrexate-resistant mutant, more than 70fold decrease in ratio kcat/KM); Homo sapiens [Volpato 2007]
- F31S/Q35E (methotrexate-resistant mutant, more than 450fold decrease in ratio kcat/KM); Homo sapiens [Volpato 2007]
- F69F (site-directed mutagenesis); Pneumocystis jirovecii [Cody 2013]
- F69N (site-directed mutagenesis); Pneumocystis carinii, Pneumocystis jirovecii [Cody 2015, Cody 2013]
- F69S (site-directed mutagenesis); Pneumocystis carinii [Cody 2013]
- F96I (the mutant shows strongly reduced catalytic efficiency compared to the wild type enzyme); Bacillus anthracis [Beierlein 2010]
- F98Y (site-directed mutagenesis, the mutant enzyme shows reduced sensitivity to inhibitors compared to the wild-type enzyme, structure comparison to the wild-type, overview); Staphylococcus aureus [Oefner 2009]
- G121V (kinetic isotope effect study, environmentally coupled tunnelling similar to wild-type); Escherichia coli [Wang 2006]
- G121V (reduced catalytic activity); Escherichia coli [Antikainen 2005]
- G121V (reduced catalytic efficiency due to significantly reduced pre-exponential factors, the chemical mechanism of catalysis is not impaired); Escherichia coli [Swanwick 2006]
- G121V (the mutation interferes with coupled loop movements and appears to impair catalysis by destabilizing the closed Michaelis complex and introducing an extra step into the kinetic pathway); Escherichia coli [Venkitakrishnan 2004]
- G121V (the mutation reduces the hydride transfer efficiency by about 100fold); Escherichia coli [Liu 2013]
- G137D (mutation confers resistance to antimalarial DHFR inhibitor drugs pyrimethamine and cycloguanil, mutation is in the DHFR domain, close to the binding sites for DHF); Arabidopsis thaliana [Corral 2018]
- H26Y/Q60K/A77V/V78A/Q81H/Q91S/L100V/E133A/A149T (Km or kcat (NADPH or dihydrofolate) much lower compared to wild-type, no difference in NADPH binding compared to wild-type, kcat of mutant is pH dependent (maximal rate at pH 7.0 similar to wild-type), inhibitor trimethoprim is bound tighter to mutant compared to wild-type); Streptococcus pneumoniae [Lee 2010]
- H33F (mutant shows a pH profile similar to DHFR from Escherichia coli, kcat values are pH independent over pH 6.0-7.5); Streptococcus pneumoniae [Lee 2010]
- I14A (the mutant shows strongly reduced pre-steady-state rates of H transfer at 25°C and pH 7.0 compared to the wild type enzyme); Escherichia coli [Stojkovic 2012]
- I14G (the mutant shows severely reduced pre-steady-state rates of H transfer at 25°C and pH 7.0 compared to the wild type enzyme); Escherichia coli [Stojkovic 2012]
- I14V (the mutant shows reduced pre-steady-state rates of H transfer at 25°C and pH 7.0 compared to the wild type enzyme); Escherichia coli [Stojkovic 2012]
- I164L (mutation I164L is not associated with high-level sulfadoxine-pyrimethamine resistance or poor outcome among infected adults living where malaria is highly endemic); Plasmodium falciparum [Hamel 2008]
- I164X (point mutation of the active site residue leads to a widespread resistance of the parasite to the drugs cycloguanil and pyrimethamine); Plasmodium falciparum [Adane 2009]
- I26N/K31P (less than 10% of wild-type activity); Drosophila melanogaster [Affleck 2006]
- I51N/C59R/N108S/I164L (mutant isolated in an effort to mimic the impact of drug pressure on the selection of dihydrofolate reductase mutations in the malaria parasite population, based on DHFR-TS-QM mutation which exhibits the highest degree of antifolate resistance developed in the field); Plasmodium falciparum [Japrung 2007]
- I68M (compared to wild-type, low kcat/Km (DHF) values. Mutant allows growth in presence of sorbitol up to 1.44 osmol conditions); Escherichia coli [Chopra 2008]
- K27E (kinetic properties similar to wild-type, increase in solubility); Plasmodium falciparum [Japrung 2005]
- K31P (no detectable activity); Drosophila melanogaster [Affleck 2006]
- K32M (weakens binding of dihydrofolate over 60-fold, increases kcat value by a factor of 5); Escherichia coli [Feng 2008]
- K37Q (site-directed mutagenesis, the mutant exhibits increased sensitivity for inhibition by 2,4-diamino-6-[(2',5'-dichloro anilino)methyl]pyrido[2,3-d]pyrimidine compared to the wild-type enzyme); Pneumocystis carinii [Cody 2013]
- K37Q/F69N (site-directed mutagenesis, the mutant exhibits increased sensitivity for inhibition by 2,4-diamino-6-[(2',5'-dichloro anilino)methyl]pyrido[2,3-d]pyrimidine compared to the wild-type enzyme. Structure analysis of the mutant in complex with TMP, overview); Pneumocystis carinii [Cody 2013]
- K37Q/F69S (site-directed mutagenesis); Pneumocystis carinii [Cody 2013]
- K37S (site-directed mutagenesis); Pneumocystis carinii [Cody 2013]
- K37S/F69N (site-directed mutagenesis); Pneumocystis carinii [Cody 2013]
- K37S/F69S (site-directed mutagenesis); Pneumocystis carinii [Cody 2013]
- L16M (site-directed mutagenesis, same kinetic properties like the wild-type enzyme); Escherichia coli [Shaw 1999]
- L16M/L20M (site-directed mutagenesis, double mutant, elevated turnover number and specific activity); Escherichia coli [Shaw 1999]
- L16M/L20M/L42M (site-directed mutagenesis, triple mutant, elevated turnover number and specific activity); Escherichia coli [Shaw 1999]
- L16SeM (site-directed mutagenesis, with selenomethionine, same kinetic properties like the wild-type enzyme); Escherichia coli [Shaw 1999]
- L16SeM/L20SeM (site-directed mutagenesis, double mutant, with selenomethionine, elevated turnover number and specific activity); Escherichia coli [Shaw 1999]
- L16SeM/L20SeM/L42SeM (site-directed mutagenesis, triple mutant, with selenomethionine, elevated turnover number and specific activity); Escherichia coli [Shaw 1999]
- L20M (site-directed mutagenesis, elevated turnover number and specific activity); Escherichia coli [Shaw 1999]
- L20SeM (site-directed mutagenesis, with selenomethionine, elevated turnover number and specific activity); Escherichia coli [Shaw 1999]
- L22R (mutation predicted in silico to be resistant to methotrexate, confers resistance to methotrexate to transfected CHO cells. 65% of wild-type enzyme activity); Drosophila melanogaster [Affleck 2006]
- L28F mutant behaves similarly to wild-type; Escherichia coli [Oyen 2017]
- L30K (site-directed mutagenesis); Haloferax volcanii [Blecher 1993]
- L30K/A31K (site-directed mutagenesis); Haloferax volcanii [Blecher 1993]
- L30Q (mutation found in a methotrexate resistant cell line, confers resistance to methotrexate to transfected CHO cells. 42% of wild-type enzyme activity); Drosophila melanogaster [Affleck 2006]
- L32A (96% of wild-type activity. 12-fold decrease in affinity for trimethoprim); Mycobacterium avium [Boeck 2007]
- L32D (33% of wild-type activity. 7-fold decrease in affinity for trimethoprim); Mycobacterium avium [Boeck 2007]
- L32F (103% of wild-type activity); Mycobacterium avium [Boeck 2007]
- L42M (site-directed mutagenesis, same kinetic properties like the wild-type enzyme); Escherichia coli [Shaw 1999]
- L42SeM (site-directed mutagenesis, with selenomethionine, same kinetic properties like the wild-type enzyme); Escherichia coli [Shaw 1999]
- L54I (the mutation reduces the hydride transfer efficiency by about 100fold); Escherichia coli [Liu 2013]
- L62F thermosensitive, mutant strain is to grow at 30°C but not at 40°C. Mutant protein shows a reduction in DHFR activity from 1.51 to 0.06 Units/mg protein, resulting in increasing DHF amount at the expense of THF. Total folate production by the mutant in two-stage fermentation process with temperature shift-up from 30°C to 40°C increases by three-fold compared with the parental strain; Lactiplantibacillus plantarum [Khiralla 2019]
- L92M (site-directed mutagenesis, same kinetic properties like the wild-type enzyme); Escherichia coli [Shaw 1999]
- L92SeM (site-directed mutagenesis, with selenomethionine, same kinetic properties like the wild-type enzyme); Escherichia coli [Shaw 1999]
- M1A/C85A/C152S (kinetic properties similar to wild-type); Escherichia coli [Iwakura 2006]
- M1A/M16F/M20L/M42Y/M92F/C85A/C152S (hyperactive mutant, increase in dissociation rate constant of tetrahydrofolate from the enzyme-NADPH-tetrahydrofolate ternary complex); Escherichia coli [Iwakura 2006]
- M1A/M16N/M20L/M42Y/C85A/M92F/C152S (mutant ANLYF carries seven amino acid substitutions that result in a methionine- and cysteine-free mutant enzyme with decreased stability. Mutant ANLYF show very high activity and may be stabilized by backbone cyclization via a cyanocysteine-mediated intramolecular ligation reaction, without loss of its high activity); Escherichia coli [Takahashi 2007]
- M1A/M16N/M20L/M42Y/M92F/C85A/C152S (hyperactive mutant, increase in dissociation rate constant of tetrahydrofolate from the enzyme-NADPH-tetrahydrofolate ternary complex); Escherichia coli [Iwakura 2006]
- M1A/M16S/M20L/M42Y/M92F/C85A/C152S (hyperactive mutant, increase in dissociation rate constant of tetrahydrofolate from the enzyme-NADPH-tetrahydrofolate ternary complex); Escherichia coli [Iwakura 2006]
- M1P/C85A/C152S (kinetic properties similar to wild-type); Escherichia coli [Iwakura 2006]
- M1S/C85A/C152S (kinetic properties similar to wild-type); Escherichia coli [Iwakura 2006]
- M42A (45% decrease in ratio kcat/Km, analysis of thermodynamic parameters for urea denaturation); Escherichia coli [Ohmae 2005]
- M42C (slight decrease in ratio kcat/Km, analysis of thermodynamic parameters for urea denaturation); Escherichia coli [Ohmae 2005]
- M42E (6fold decrease in ratio kcat/Km, analysis of thermodynamic parameters for urea denaturation); Escherichia coli [Ohmae 2005]
- M42G (45% decrease in ratio kcat/Km, analysis of thermodynamic parameters for urea denaturation); Escherichia coli [Ohmae 2005]
- M42H (40% decrease in ratio kcat/Km, analysis of thermodynamic parameters for urea denaturation); Escherichia coli [Ohmae 2005]
- M42I (slight increase in ratio kcat/Km, analysis of thermodynamic parameters for urea denaturation); Escherichia coli [Ohmae 2005]
- M42L (slight decrease in ratio kcat/Km, analysis of thermodynamic parameters for urea denaturation); Escherichia coli [Ohmae 2005]
- M42P (50% increase in ratio kcat/Km, analysis of thermodynamic parameters for urea denaturation); Escherichia coli [Ohmae 2005]
- M42Q (45% decrease in ratio kcat/Km, analysis of thermodynamic parameters for urea denaturation); Escherichia coli [Ohmae 2005]
- M42S (45% decrease in ratio kcat/Km, analysis of thermodynamic parameters for urea denaturation); Escherichia coli [Ohmae 2005]
- M42T (slight increase in ratio kcat/Km, analysis of thermodynamic parameters for urea denaturation); Escherichia coli [Ohmae 2005]
- M42V (slight decrease in ratio kcat/Km, analysis of thermodynamic parameters for urea denaturation); Escherichia coli [Ohmae 2005]
- M42W (6fold decrease in ratio kcat/Km, analysis of thermodynamic parameters for urea denaturation); Escherichia coli [Ohmae 2005]
- M42W (kinetic isotope effect study, environmentally coupled tunnelling similar to wild-type); Escherichia coli [Wang 2006]
- M42W/G121V (kinetic isotope effect study, major change in the nature of H transfer, leading to poor reorganization and substantial gating); Escherichia coli [Wang 2006]
- M42Y (30% increase in ratio kcat/Km, analysis of thermodynamic parameters for urea denaturation); Escherichia coli [Ohmae 2005]
- N48E/N130D (site-directed mutagenesis, the S1 mutant enzyme shows improved expression levels and solubility. Inhibition kinetics and inhibitor binding thermodynamics in comparison to the wild-type enzyme, overview. In the absence of substrate and cofactor the active site of S1 DHFR is blocked, trimethoprim shows loss of potency and NADPH synergy on binding S1 DHFR); Staphylococcus aureus [Heaslet 2009]
- N48E/N130D/Y98F/A43G (site-directed mutagenesis, inhibition kinetics and inhibitor binding thermodynamics in comparison to the wild-type enzyme, overview); Staphylococcus aureus [Heaslet 2009]
- N51I (point mutation of the active site residue leads to a widespread resistance of the parasite to the drugs cycloguanil and pyrimethamine); Plasmodium falciparum [Adane 2009, Adane 2008]
- N51I/C59R/N108S/I164L (mutant isolated in an effort to mimic the impact of drug pressure on the selection of dihydrofolate reductase mutations in the malaria parasite population, based on DHFR-TS-QM mutation which exhibits the highest degree of antifolate resistance developed in the field); Plasmodium falciparum [Japrung 2007]
- N51I/C59R/N108T/I164L (mutant isolated in an effort to mimic the impact of drug pressure on the selection of dihydrofolate reductase mutations in the malaria parasite population, based on DHFR-TS-QM mutation which exhibits the highest degree of antifolate resistance developed in the field); Plasmodium falciparum [Japrung 2007]
- N51I/C59R/S108N (natural mutants isolated in a study on the association between the clinical and parasitological response to sulfadoxinepyrimethamine and allelic combinations of dihydrofolate reductase and dihydropteroate synthase genes. The majority of clinical isolates is characterized as quadruple, i.e. 196 isolates with mutations N51I-C59R-S108N in dihydrofolate reductase and A437G dihydropteroate synthase); Plasmodium falciparum [Tahar 2007]
- N51I/C59R/S108N (pyrimethamine-resistant mutant, 50% decrease in Km value); Plasmodium falciparum [Sandefur 2007]
- N51I/C59R/S108N/I164L (mutant highly resistant to pyrimethamine, but sensitive to WR99210, i.e. DHFT-QM mutant); Plasmodium falciparum [Japrung 2007]
- N51I/C59R/S108N/I164L (mutant with increased resistance to anitfolate antimalarials, use for screening inhibitors); Plasmodium falciparum [Kamchonwongpaisan 2005]
- N51I/C59R/S108N/I164L (pyrimethamine-resistant mutant, 50% decrease in Km value); Plasmodium falciparum [Sandefur 2007]
- N51I/C59R/S108N/I164L/D187A (mutant isolated in an effort to mimic the impact of drug pressure on the selection of dihydrofolate reductase mutations in the malaria parasite population, based on DHFR-TS-QM mutation which exhibits the highest degree of antifolate resistance developed in the field); Plasmodium falciparum [Japrung 2007]
- N51I/C59R/S108N/I164L/I150V/N182I/N201D (mutant isolated in an effort to mimic the impact of drug pressure on the selection of dihydrofolate reductase mutations in the malaria parasite population, based on DHFR-TS-QM mutation which exhibits the highest degree of antifolate resistance developed in the field); Plasmodium falciparum [Japrung 2007]
- N51I/C59R/S108N/I164L/K96N (mutant isolated in an effort to mimic the impact of drug pressure on the selection of dihydrofolate reductase mutations in the malaria parasite population, based on DHFR-TS-QM mutation which exhibits the highest degree of antifolate resistance developed in the field); Plasmodium falciparum [Japrung 2007]
- N5I/C59R/S108N/I164L (naturally occuring mutant. Residue N108 is the cause of pyrimethamine resistance with the highest repulsive interaction energy); Plasmodium falciparum [Maitarad 2008]
- N64F (site-directed mutagenesis, active site mutant showing enhanced activity compared to the wild-type enzyme, kinetic analysis, overview); Homo sapiens [Cody 2009b]
- N64F (site-directed mutagenesis, the mutant exhibits increased sensitivity for inhibition by 2,4-diamino-6-[(2',5'-dichloro anilino)methyl]pyrido[2,3-d]pyrimidine compared to the wild-type enzyme); Homo sapiens [Cody 2013]
- N64S (site-directed mutagenesis); Homo sapiens [Cody 2013]
- N64S (site-directed mutagenesis, active site mutant showing enhanced activity compared to the wild-type enzyme, kinetic analysis, overview); Homo sapiens [Cody 2009b]
- P292A (site-directed mutagenesis, the mutation, reduces the DHFR catalytic efficiency by 7fold); Toxoplasma gondii [Sharma 2013]
- Q134K (51% of wild-type enzyme activity); Drosophila melanogaster [Affleck 2006]
- Q35K (site-directed mutagenesis); Homo sapiens [Cody 2013]
- Q35K (site-directed mutagenesis, active site mutant showing enhanced activity compared to the wild-type enzyme, kinetic analysis, overview); Homo sapiens [Cody 2009b]
- Q35K/N64F (site-directed mutagenesis); Homo sapiens [Cody 2013]
- Q35K/N64F (site-directed mutagenesis, active site mutant analogues to the enzyme from Pneumocystis carinii, shows enhanced activity compared to the wild-type enzymekinetic analysis, overview); Homo sapiens [Cody 2009b]
- Q35K/N64S (site-directed mutagenesis); Homo sapiens [Cody 2013]
- Q35S (site-directed mutagenesis); Homo sapiens [Cody 2013]
- Q35S (site-directed mutagenesis, active site mutant showing enhanced activity compared to the wild-type enzyme, kinetic analysis, overview); Homo sapiens [Cody 2009b]
- Q35S/N64F (site-directed mutagenesis); Homo sapiens [Cody 2013]
- Q35S/N64S (site-directed mutagenesis); Homo sapiens [Cody 2013]
- Q35S/N64S (site-directed mutagenesis, active site mutant analogues to the enzyme from Pneumocystis jirovecii, shows enhanced activity compared to the wild-type enzyme, kinetic analysis, overview); Homo sapiens [Cody 2009b]
- Q67H (about 100-fold tightening in binding to both dihydrolfolate and NADPH, mutation can help rescue the K32 M mutation); Escherichia coli [Feng 2008]
- Q67H (mutant with reasonable catalytic efficiency, but displays substrate and cofactor inhibition. Contrary to wild-type which allows growth on all sorbitol conditions until the osmolyte concentration becomes too high or cell water content becomes too low, mutant Q67H allows growth up to 1.81 osmol conditions); Escherichia coli [Chopra 2008]
- R44A (the mutation significantly reduces the enzymatic activity and the binding affinity toward the cofactor NADPH); Escherichia coli [Yokota 2010]
- R44C (the mutation significantly reduces the enzymatic activity and the binding affinity toward the cofactor NADPH); Escherichia coli [Yokota 2010]
- R44D (the mutation significantly reduces the enzymatic activity and the binding affinity toward the cofactor NADPH); Escherichia coli [Yokota 2010]
- R44E (the mutation significantly reduces the enzymatic activity and the binding affinity toward the cofactor NADPH); Escherichia coli [Yokota 2010]
- R44F (the mutation significantly reduces the enzymatic activity and the binding affinity toward the cofactor NADPH); Escherichia coli [Yokota 2010]
- R44G (the mutation significantly reduces the enzymatic activity and the binding affinity toward the cofactor NADPH); Escherichia coli [Yokota 2010]
- R44I (the mutation significantly reduces the enzymatic activity and the binding affinity toward the cofactor NADPH); Escherichia coli [Yokota 2010]
- R44K (the mutation significantly reduces the enzymatic activity and the binding affinity toward the cofactor NADPH); Escherichia coli [Yokota 2010]
- R44L (the mutation significantly reduces the enzymatic activity and the binding affinity toward the cofactor NADPH); Escherichia coli [Yokota 2010]
- R44M (the mutation significantly reduces the enzymatic activity and the binding affinity toward the cofactor NADPH); Escherichia coli [Yokota 2010]
- R44N (the mutation significantly reduces the enzymatic activity and the binding affinity toward the cofactor NADPH); Escherichia coli [Yokota 2010]
- R44P (the mutation significantly reduces the enzymatic activity and the binding affinity toward the cofactor NADPH); Escherichia coli [Yokota 2010]
- R44Q (the mutation significantly reduces the enzymatic activity and the binding affinity toward the cofactor NADPH); Escherichia coli [Yokota 2010]
- R44S (the mutation significantly reduces the enzymatic activity and the binding affinity toward the cofactor NADPH); Escherichia coli [Yokota 2010]
- R44T (the mutation significantly reduces the enzymatic activity and the binding affinity toward the cofactor NADPH); Escherichia coli [Yokota 2010]
- R44V (the mutation significantly reduces the enzymatic activity and the binding affinity toward the cofactor NADPH); Escherichia coli [Yokota 2010]
- R44W (the mutation significantly reduces the enzymatic activity and the binding affinity toward the cofactor NADPH); Escherichia coli [Yokota 2010]
- R44Y (the mutation significantly reduces the enzymatic activity and the binding affinity toward the cofactor NADPH); Escherichia coli [Yokota 2010]
- R53M (resistance providing naturally occurring mutant from methotrexate-resistant strain, lower turnover number); Leishmania major [Arrebola 1994]
- S108A (combinatorial mutagenesis); Plasmodium falciparum [Sirawaraporn 1997]
- S108C (combinatorial mutagenesis); Plasmodium falciparum [Sirawaraporn 1997]
- S108D (combinatorial mutagenesis, no detectable activity on refolding from inclusion bodies); Plasmodium falciparum [Sirawaraporn 1997]
- S108E (combinatorial mutagenesis, no detectable activity on refolding from inclusion bodies); Plasmodium falciparum [Sirawaraporn 1997]

References:
[Shaw 1999] Shaw, D.; Odom, J.D.; Dunlap, R.B. High expression and steady-state kinetic characterization of methionine site-directed mutants of Escherichia coli methionyl- and selenomethionyl-dihydrofolate reductase (1999), Biochim. Biophys. Acta, 1429, 401-410.
[Sirawaraporn 1997] Sirawaraporn, W.; Yongkiettrakul, S.; Sirawaraporn, R.; Yuthavong, Y.; Santi, D.V. Plasmodium falciparum: asparagine mutant at residue 108 of dihydrofolate reductase is an optimal antifolate-resistant single mutant (1997), Exp. Parasitol., 87, 245-252.
[Blecher 1993] Blecher, O.; Goldman, S.; Mevarech, M. High expression in Escherichia coli of the gene coding for dihydrofolate reductase of the extremely halophilic archaebacterium Haloferax volcanii. Reconstitution of the active enzyme and mutation studies (1993), Eur. J. Biochem., 216, 199-203.
[Arrebola 1994] Arrebola, R.; Olmo, A.; Reche, P.; Garvey, E.P.; Santi, D.V.; Ruiz-Perez, L.M.; Gonzalez-Pacanowska, D. Isolation and characterization of a mutant dihydrofolate reductase-thymidylate synthase from methotrexate-resistant Leishmania cells (1994), J. Biol. Chem., 269, 10590-10596.
[Venkitakrishnan 2004] Venkitakrishnan, R.P.; Zaborowski, E.; McElheny, D.; Benkovic, S.J.; Dyson, H.J.; Wright, P.E. Conformational changes in the active site loops of dihydrofolate reductase during the catalytic cycle (2004), Biochemistry, 43, 16046-16055.
[Kamchonwongpaisan 2005] Kamchonwongpaisan, S.; Vanichtanankul, J.; Tarnchompoo, B.; Yuvaniyama, J.; Taweechai, S.; Yuthavong, Y. Stoichiometric selection of tight-binding inhibitors by wild-type and mutant forms of malarial (Plasmodium falciparum) dihydrofolate reductase (2005), Anal. Chem., 77, 1222-1227.
[Pucciarelli 2005] Pucciarelli, S.; Spina, M.; Montecchia, F.; Lupidi, G.; Eleuteri, A.M.; Fioretti, E.; Angeletti, M. Peroxynitrite-mediated oxidation of the C85S/C152E mutant of dihydrofolate reductase from Escherichia coli: functional and structural effects (2005), Arch. Biochem. Biophys., 434, 221-231.
[Swanwick 2006] Swanwick, R.S.; Maglia, G.; Tey, L.H.; Allemann, R.K. Coupling of protein motions and hydrogen transfer during catalysis by Escherichia coli dihydrofolate reductase (2006), Biochem. J., 394, 259-265.
[Antikainen 2005] Antikainen, N.M.; Smiley, R.D.; Benkovic, S.J.; Hammes, G.G. Conformation coupled enzyme catalysis: single-molecule and transient kinetics investigation of dihydrofolate reductase (2005), Biochemistry, 44, 16835-16843.
[Affleck 2006] Affleck, J.G.; Al-Batayneh, K.M.; Neumann, K.; Cole, S.P.; Walker, V.K. Drosophila dihydrofolate reductase mutations confer antifolate resistance to mammalian cells (2006), Eur. J. Pharmacol., 529, 71-78.
[Ohmae 2005] Ohmae, E.; Fukumizu, Y.; Iwakura, M.; Gekko, K. Effects of mutation at methionine-42 of Escherichia coli dihydrofolate reductase on stability and function: implication of hydrophobic interactions (2005), J. Biochem., 137, 643-652.
[Iwakura 2006] Iwakura, M.; Maki, K.; Takahashi, H.; Takenawa, T.; Yokota, A.; Katayanagi, K.; Kamiyama, T.; Gekko, K. Evolutional design of a hyperactive cysteine- and methionine-free mutant of Escherichia coli dihydrofolate reductase (2006), J. Biol. Chem., 281, 13234-13246.
[Wang 2006] Wang, L.; Goodey, N.M.; Benkovic, S.J.; Kohen, A. Coordinated effects of distal mutations on environmentally coupled tunneling in dihydrofolate reductase (2006), Proc. Natl. Acad. Sci. USA, 103, 15753-15758.
[Japrung 2005] Japrung, D.; Chusacultanachai, S.; Yuvaniyama, J.; Wilairat, P.; Yuthavong, Y. A simple dual selection for functionally active mutants of Plasmodium falciparum dihydrofolate reductase with improved solubility (2005), Protein Eng. Des. Sel., 18, 457-464.
[Tahar 2007] Tahar, R.; Basco, L.K. Molecular epidemiology of malaria in Cameroon. XXVII. Clinical and parasitological response to sulfadoxine-pyrimethamine treatment and Plasmodium falciparum dihydrofolate reductase and dihydropteroate synthase alleles in Cameroonian children (2007), Acta Trop., 103, 81-89.
[Japrung 2007] Japrung, D.; Leartsakulpanich, U.; Chusacultanachai, S.; Yuthavong, Y. Conflicting requirements of Plasmodium falciparum dihydrofolate reductase mutations conferring resistance to pyrimethamine-WR99210 combination (2007), Antimicrob. Agents Chemother., 51, 4356-4360.
[Feng 2008] Feng, J.; Goswami, S.; Howell, E.E. R67, the other dihydrofolate reductase: rational design of an alternate active site configuration (2008), Biochemistry, 47, 555-565.
[Boeck 2007] Boeck, R.A.; Soulages, J.L.; Barrow, W.W. Substrate and inhibitor specificity of Mycobacterium avium dihydrofolate reductase (2007), FEBS J., 274, 3286-3298.
[Takahashi 2007] Takahashi, H.; Arai, M.; Takenawa, T.; Sota, H.; Xie, Q.H.; Iwakura, M. Stabilization of hyperactive dihydrofolate reductase by cyanocysteine-mediated backbone cyclization (2007), J. Biol. Chem., 282, 9420-9429.
[Chopra 2008] Chopra, S.; Dooling, R.M.; Horner, C.G.; Howell, E.E. A balancing act between net uptake of water during dihydrofolate binding and net release of water upon NADPH binding in R67 dihydrofolate reductase (2008), J. Biol. Chem., 283, 4690-4698.
[Maitarad 2008] Maitarad, P.; Saparpakorn, P.; Hannongbua, S.; Kamchonwongpaisan, S.; Tarnchompoo, B.; Yuthavong, Y. Particular interaction between pyrimethamine derivatives and quadruple mutant type dihydrofolate reductase of Plasmodium falciparum: CoMFA and quantum chemical calculations studies (2008), J. Enzyme Inhib. Med. Chem., 24, 471-479.
[ONeil 2007] ONeil, M.T.; Korsinczky, M.L.; Gresty, K.J.; Auliff, A.; Cheng, Q. A novel Plasmodium falciparum expression system for assessing antifolate resistance caused by mutant P. vivax dihydrofolate reductase-thymidylate synthase (2007), J. Infect. Dis., 196, 467-474.
[Volpato 2007] Volpato, J.P.; Fossati, E.; Pelletier, J.N. Increasing methotrexate resistance by combination of active-site mutations in human dihydrofolate reductase (2007), J. Mol. Biol., 373, 599-611.
[Sandefur 2007] Sandefur, C.I.; Wooden, J.M.; Quaye, I.K.; Sirawaraporn, W.; Sibley, C.H. Pyrimethamine-resistant dihydrofolate reductase enzymes of Plasmodium falciparum are not enzymatically compromised in vitro (2007), Mol. Biochem. Parasitol., 154, 1-5.
[Mishra 2007] Mishra, P.J.; Humeniuk, R.; Mishra, P.J.; Longo-Sorbello, G.S.; Banerjee, D.; Bertino, J.R. A miR-24 microRNA binding-site polymorphism in dihydrofolate reductase gene leads to methotrexate resistance (2007), Proc. Natl. Acad. Sci. USA, 104, 13513-13518.
[Hamel 2008] Hamel, M.J.; Poe, A.; Bloland, P.; McCollum, A.; Zhou, Z.; Shi, Y.P.; Ouma, P.; Otieno, K.; Vulule, J.; Escalante, A.; Udhayakumar, V.; Slutsker, L. Dihydrofolate reductase I164L mutations in Plasmodium falciparum isolates: clinical outcome of 14 Kenyan adults infected with parasites harbouring the I164L mutation (2008), Trans. R. Soc. Trop. Med. Hyg., 102, 338-345.
[Wu 2008] Wu, S.C.; Hong, W.W.; Liu, J.H. Short hairpin RNA targeted to dihydrofolate reductase enhances the immunoglobulin G expression in gene-amplified stable Chinese hamster ovary cells (2008), Vaccine, 26, 4969-4974.
[Oefner 2009] Oefner, C.; Parisi, S.; Schulz, H.; Lociuro, S.; Dale, G.E. Inhibitory properties and X-ray crystallographic study of the binding of AR-101, AR-102 and iclaprim in ternary complexes with NADPH and dihydrofolate reductase from Staphylococcus aureus (2009), Acta Crystallogr. Sect. D, 65, 751-757.
[Cody 2009b] Cody, V.; Pace, J.; Makin, J.; Piraino, J.; Queener, S.F.; Rosowsky, A. Correlations of inhibitor kinetics for Pneumocystis jirovecii and human dihydrofolate reductase with structural data for human active site mutant enzyme complexes (dagger) (double dagger) (2009), Biochemistry, 48, 1702-1711.
[Adane 2009] Adane, L.; Patel, D.S.; Bharatam, P.V. Shape- and chemical feature-based 3D-pharmacophore model generation and virtual screening: identification of potential leads for P. falciparum DHFR enzyme inhibition (2009), Chem. Biol. Drug Des., 75, 115-126.
[Adane 2008] Adane, L.; Bharatam, P.V. Modelling and informatics in the analysis of P. falciparum DHFR enzyme inhibitors (2008), Curr. Med. Chem., 15, 1552-1569.
[Heaslet 2009] Heaslet, H.; Harris, M.; Fahnoe, K.; Sarver, R.; Putz, H.; Chang, J.; Subramanyam, C.; Barreiro, G.; Miller, J. Structural comparison of chromosomal and exogenous dihydrofolate reductase from Staphylococcus aureus in complex with the potent inhibitor trimethoprim (2009), Proteins, 76, 706-717.
[Lee 2010] Lee, J.; Yennawar, N.H.; Gam, J.; Benkovic, S.J. Kinetic and structural characterization of dihydrofolate reductase from Streptococcus pneumoniae (2010), Biochemistry, 49, 195-206.
[Yokota 2010] Yokota, A.; Takahashi, H.; Takenawa, T.; Arai, M. Probing the roles of conserved arginine-44 of Escherichia coli dihydrofolate reductase in its function and stability by systematic sequence perturbation analysis (2010), Biochem. Biophys. Res. Commun., 391, 1703-1707.
[Liu 2013] Liu, C.T.; Wang, L.; Goodey, N.M.; Hanoian, P.; Benkovic, S.J. Temporally overlapped but uncoupled motions in dihydrofolate reductase catalysis (2013), Biochemistry, 52, 5332-5334.
[Horiuchi 2010] Horiuchi, Y.; Ohmae, E.; Tate, S.; Gekko, K. Coupling effects of distal loops on structural stability and enzymatic activity of Escherichia coli dihydrofolate reductase revealed by deletion mutants (2010), Biochim. Biophys. Acta, 1804, 846-855.
[Stojkovic 2012] Stojkovic, V.; Perissinotti, L.L.; Willmer, D.; Benkovic, S.J.; Kohen, A. Effects of the donor-acceptor distance and dynamics on hydride tunneling in the dihydrofolate reductase catalyzed reaction (2012), J. Am. Chem. Soc., 134, 1738-1745.
[Beierlein 2010] Beierlein, J.M.; Karri, N.G.; Anderson, A.C. Targeted mutations of Bacillus anthracis dihydrofolate reductase condense complex structure-activity relationships (2010), J. Med. Chem., 53, 7327-7336.
[Cody 2015] Cody, V.; Pace, J.; Namjoshi, O.; Gangjee, A. Structure-activity correlations for three pyrido[2,3-d]pyrimidine antifolates binding to human and Pneumocystis carinii dihydrofolate reductase (2015), Acta Crystallogr. Sect. F, 71, 799-803 .
[Cody 2013] Cody, V.; Pace, J.; Queener, S.; Adair, O.; Gangjee, A. Kinetic and structural analysis for potent antifolate inhibition of Pneumocystis jirovecii, Pneumocystis carinii, and human dihydrofolate reductases and their active-site variants (2013), Antimicrob. Agents Chemother., 57, 2669-2677 .
[Sharma 2013] Sharma, H.; Landau, M.; Vargo, M.; Spasov, K.; Anderson, K. First three-dimensional structure of Toxoplasma gondii thymidylate synthase-dihydrofolate reductase Insights for catalysis, interdomain interactions, and substrate channeling (2013), Biochemistry, 52, 7305-7317 .
[Liu 2014] Liu, C.T.; Francis, K.; Layfield, J.P.; Huang, X.; Hammes-Schiffer, S.; Kohen, A.; Benkovic, S.J. Escherichia coli dihydrofolate reductase catalyzed proton and hydride transfers temporal order and the roles of Asp27 and Tyr100 (2014), Proc. Natl. Acad. Sci. USA, 111, 18231-18236 .
[Khiralla 2019] Khiralla, G.; El-Tarras, A.; Elhariry, H. Dihydrofolate reductase thermosensitive (ts-dfrA) mutant induces dihydrofolate overproduction by Lactobacillus plantarum (2019), Food Biotechnol., 33, 17-33 .
[Oyen 2017] Oyen, D.; Fenwick, R.B.; Aoto, P.C.; Stanfield, R.L.; Wilson, I.A.; Dyson, H.J.; Wright, P.E. Defining the structural basis for allosteric product release from E. coli dihydrofolate reductase using NMR relaxation dispersion (2017), J. Am. Chem. Soc., 139, 11233-11240 .
[Corral 2018] Corral, M.; Haywood, J.; Stehl, L.; Stubbs, K.; Murcha, M.; Mylne, J. Targeting plant dihydrofolate reductase with antifolates and mechanisms for genetic resistance (2018), Plant J., 95, 727-742 .